Pathway figure: Diagramatic representation of the proposed signaling mechanisms mediating FGF2 versus S117A-FGF2 protection from Dox-induced damage
Paper: Non-mitogenic FGF2 protects cardiomyocytes from acute doxorubicin-induced toxicity independently of the protein kinase CK2/heme oxygenase-1 pathway. Navid Koleini, et al. Cell Tissue Res. 2018;374(3):607-617. PMC6267702, F6
Text mining of the figure suggests these Homo sapiens genes: EPHB2, MAPK1, MAPK3, CRK, MAPK14, AIMP2, GRAP2, AHSA1, POLDIP2, MAPK11, MAPK12, MAPK13, AKT1, AKT2, AKT3, CSNK2A1, CSNK2A2, CSNK2B, GABPA, NFE2L2, FGF2, FGF13, HMOX1

Caption: Diagramatic representation of the proposed signaling mechanisms mediating FGF2 versus S117A-FGF2 protection from Dox-induced damage. a Signaling by mitogenic FGF2, which activates FGFR1 and downstream kinases implicated in the modulation of cytoprotection, including ERK, p38 and AKT; the dotted lines indicate potential effects based on general literature but not studied here. Internalized FGF2 (via FGFR1-dependent or FGFR1-independent mechanism), interacts with and activates CK2 and CK2-dependent pathways (Nrf2, HO-1) that promote proliferation and proliferation-linked cytoprotection. b Signaling by S117A-FGF2, which lacks the ability to activate CK2 and the CK2-dependent effects on proliferation. S117-FGF2 retains the ability to activate FGFR1 and downstream kinases (ERK, p38 and AKT); of these, ERK was shown here to be required for S117-FGF2 protection in Dox-treated myocytes
